Alanine metabolism in an organism that the file does not name
Subsystem of OptFlux repository model iAP358, a genome-scale metabolic model of an organism that the file does not name. It holds 2 reactions.

1. unk
   pyruvate + L-glutamate -> 2-oxoglutarate + L-alanine  (cytoplasm)

2. dal
   L-alanine <-> D-alanine  (cytoplasm)